Representative diagram of circRNA mediated ceRNA network and oncogene signaling pathways
Functions and clinical significance of circular RNAs in glioma. Jikui Sun, et al. Mol Cancer. 2020;19:34. PMC7023692, F3

The representative diagram of circRNA mediated ceRNA network and oncogene signaling pathways. The current study in glioma highlights the regulatory relationship of the circRNA-miRNA-mRNA network for different signaling pathways. Multiple identified circRNAs function as miRNA sponge and subsequently up-regulate relevant target genes expression level. However, these target genes or proteins further regulate downstream factors associated with cancer signaling pathways via acting as transcriptional factors or regulatory proteins and other mechanisms. The drawing mainly shows that circ-0000177 activates the wnt/β-catenin pathway through miR-638/FZD7. circTTBK2, circSHKBP1 and circHIPK3 activate PI3K/AKT and MARK/ERK signaling pathway through miR217/HNF1β, miR544a/FOXP1, and miR379/FOXP2 respectively. Additionally, circNPIX activates the Notch signaling pathway through miR34a/NOTCH1. More importantly, a large number of miRNAs, including miR-124, miR-29, and miR-654 sponged by circHIPK3, affect several signaling pathways, suggesting circRNA mediated ceRNA network plays crucial roles in glioma progression through signaling pathways

Text mining of the figure suggests these Homo sapiens genes: TTBK2, U2AF1, SHKBP1, HIPK3, MIR638, WNT7B, FZD7, MIR544A, MOV10, HNF1B, FOXP1, FOXP2, STAT3, DICER1, CTNNB1, ZIC4, ITCH, MIR422A
Text mining of the figure suggests these Mus musculus genes: Ttbk2, U2af1, Shkbp1, Hipk3, Mir654, Wnt7b, Fzd7, Mov10, Hnf1b, Foxp1, Foxp2, Stat3, Dicer1, Ctnnb1, Zic4, Itch, Notch1
